Organism: Mus musculus

Ligands in cell-cell communication lists:
Npy (Pro-neuropeptide Y): listed by CellChatDB v2; NPY signalling; secreted signaling; KEGG: mmu04080
Ppy (Pancreatic polypeptide prohormone): listed by CellChatDB v2; NPY signalling; secreted signaling; KEGG: mmu04080
Pyy (Peptide YY): listed by CellChatDB v2; NPY signalling; secreted signaling; KEGG: mmu04080

Receptor: Pgr15l